# Ornithine carbamoyltransferase (gene ARCB, UniProt Q1JKW5, HMDBP12470); also called OTCase

Organism: Streptococcus pyogenes MGAS9429
EC: 2.1.3.3
Specific function: Reversibly catalyzes the transfer of the carbamoyl group from carbamoyl phosphate (CP) to the N(epsilon) atom of ornithine (ORN) to produce L-citrulline.
Domains: OTCace (PF00185), OTCace_N (PF02729)

## Pathways
Arginine biosynthesis (map00220); Biosynthesis of amino acids (map01230); Biosynthesis of secondary metabolites (map01110); L-arginine degradation via ADI pathway

## Associated metabolites
Carbamoyl

## Gene Ontology
Biological process: arginine catabolic process to ornithine; arginine deiminase pathway
Cellular component: cytoplasm
Molecular function: amino acid binding; ornithine carbamoyltransferase activity

## References
PMID 16636287